EC 1.3.1.9: enoyl-[acyl-carrier-protein] reductase (NADH) (BRENDA) (part 6 of 14)

Protein in Plasmodium falciparum: studied in [Suguna 2001, Kapoor 2001, Muench 2003, Kapoor 2004a, Kirmizibekmez 2004, Chhibber 2006, Tasdemir 2006, Tasdemir 2005, Nicola 2007, Freundlich 2007, Kumar 2007, Karioti 2008, Banerjee 2008, Frecer 2009, Morde 2009, Kapoor 2009, Neves 2013, de Medeiros 2011, Banerjee 2011, Ghattas 2016, Owono Owono 2015]; FabI (Q9BH77) [Kapoor 2004b]; FabI (Q9BJJ9) [Maity 2010, Maity 2011, Lindert 2012]; C6KSZ2 [Belluti 2013]
Reaction and mechanism in Plasmodium falciparum: an acyl-[acyl-carrier protein] + NAD+ = a trans-2,3-dehydroacyl-[acyl-carrier protein] + NADH + H+ (double displacement mechanism. In this mechanism, a catalytic event occurs after the binding of NADH to free enzyme, generating and releasing NAD+ into solution prior to the binding of crotonoyl-CoA to a modified form of the enzyme, followed by formation of butyryl-CoA and regeneration of free enzyme) [de Medeiros 2011]
Natural substrates and products in Plasmodium falciparum: acyl-[acyl-carrier protein] + NAD+ -> trans-2,3-dehydroacyl-[acyl-carrier protein] + NADH + H+ [Chhibber 2006, Tasdemir 2006, Tasdemir 2005]; trans-2-enoyl-acyl-ACP + NADH + H+ -> acyl-ACP + NAD+ [Frecer 2009]; an acyl-[acyl-carrier protein] + NAD+ -> a trans-2,3-dehydroacyl-[acyl-carrier protein] + NADH + H+ [Kapoor 2009, Ghattas 2016]; trans-2-enoyl-[acyl-carrier protein] + NADH + H+ -> acyl-[acyl-carrier protein] + NAD+ [Belluti 2013]
Substrates and products in Plasmodium falciparum: crotonyl-CoA + NADH -> butyryl-CoA + NAD+ [Kapoor 2001]; acyl-[acyl-carrier protein] + NAD+ -> trans-2,3-dehydroacyl-[acyl-carrier protein] + NADH [Muench 2003, Kirmizibekmez 2004]; trans-but-2-enoyl-CoA + NADH -> butanoyl-CoA + NAD+ [Kapoor 2004a]; trans-but-2-enoyl-[acyl-carrier protein] + NADH -> butanoyl-[acyl-carrier protein] + NAD+ [Kapoor 2004b]; trans-but-2-enoyl-[acyl-carrier protein] + NADH + H+ <=> butanoyl-[acyl-carrier protein] + NAD+ [Kapoor 2004b]; crotonyl-CoA + NADH + H+ -> butyryl-CoA + NAD+ (activity assay) [Chhibber 2006, Tasdemir 2006, Tasdemir 2005]; crotonoyl-CoA + NADH -> butyryl-CoA + NAD+ [Nicola 2007]; crotonyl-CoA + NADH + H+ -> butyryl-CoA + NAD+ [Freundlich 2007, Kumar 2007, Karioti 2008, de Medeiros 2011, Banerjee 2011]; crotonyl-CoA + NAD+ -> butyryl-CoA + NADH + H+ (activity assay) [Banerjee 2008]; trans-2,3-dehydracyl-[acyl-carrier protein] + NADH + H+ -> acyl-[acyl-carrier protein] + NAD+ [Morde 2009]; activity detection via measurement of NADPH production by reduction of crotonoyl-CoA [Kapoor 2009]
Cofactors in Plasmodium falciparum: NADH [Suguna 2001, Kapoor 2004a, Kapoor 2004b, Chhibber 2006, Tasdemir 2006, Tasdemir 2005, Nicola 2007, Freundlich 2007, Kumar 2007, Karioti 2008, Frecer 2009, Morde 2009, Ghattas 2016, Belluti 2013]; NAD+ [Muench 2003, Kirmizibekmez 2004, Banerjee 2008, Kapoor 2009]
Activators (+) in Plasmodium falciparum: manganese(III) diphosphate (activated through oxidation by manganese(III) diphosphate) [Freundlich 2007]
Inhibitors (-) in Plasmodium falciparum: [5-chloro-2-(2,4-dichlorophenoxy)phenol] [Suguna 2001]; [5-chloro-2-(2,4-dichlorophenoxy)phenol] (competitive with respect to NADH, uncompetitive with respect to NAD+) [Kapoor 2001]; triclosan [Muench 2003, Kapoor 2004b, Frecer 2009, Morde 2009, Kapoor 2009, Banerjee 2011, Ghattas 2016, Owono Owono 2015]; triclosan (increase in inhibition in the presence of NAD+ due to the movement of the substrate-binding loop) [Kapoor 2004a]; luteolin 7-O-beta-D-glucopyranoside (50% inhibition at 0.01mg/ml) [Kirmizibekmez 2004]; 3-formyl-2-phenoxy phenol (inhibitory activity with recombinant purified protein, inhibitory activity on cultures of Plasmodium falciparum, IC50: 0.07708 mM; inhibitory activity with recombinant purified protein, inhibitory activity with recombinant purified protein, IC50: 0.00028 mM) [Chhibber 2006]; 3-hydroxy-4-phenoxy benzoic acid (inhibitory activity on cultures of Plasmodium falciparum, IC50: 0.79627 mM; inhibitory activity with recombinant purified protein, IC50: higher than 0.100 mM) [Chhibber 2006]; 3-hydroxy-4-phenoxy benzyl alcohol (inhibitory activity on cultures of Plasmodium falciparum, IC50: 0.08524 mM; inhibitory activity with recombinant purified protein, IC50: higher than 0.100 mM) [Chhibber 2006]; 4-(2',4'-dichlorophenoxy)-3-hydroxybenzaldehyde (inhibitory activity on cultures of Plasmodium falciparum, IC50: 0.02084 mM; inhibitory activity with recombinant purified protein, IC50: 0.00038 mM) [Chhibber 2006]; 4-(2',4'-dichlorophenoxy)-3-hydroxybenzoic acid (inhibitory activity on cultures of Plasmodium falciparum, IC50: 0.16072 mM; inhibitory activity with recombinant purified protein, IC50: 0.00056 mM) [Chhibber 2006]; 4-(2',4'-dichlorophenoxy)-3-hydroxybenzyl alcohol (inhibitory activity on cultures of Plasmodium falciparum, IC50: 0.01480 mM; inhibitory activity with recombinant purified protein, IC50: 0.00080 mM) [Chhibber 2006]; 4-(2',4'-dichlorophenoxy)-3-hydroxybenzylchloride (inhibitory activity on cultures of Plasmodium falciparum, IC50: 0.02549 mM; inhibitory activity with recombinant purified protein, IC50: 0.00070 mM) [Chhibber 2006]; 4-(2',4'-dinitrophenoxy)-3-hydroxybenzaldehyde (inhibitory activity on cultures of Plasmodium falciparum, IC50: 0.03471 mM; inhibitory activity with recombinant purified protein, IC50: 0.07459 mM) [Chhibber 2006]; 4-(2',4'-dinitrophenoxy)-3-hydroxybenzoic acid (inhibitory activity with recombinant purified protein, IC50: 0.08457 mM) [Chhibber 2006]; triclosan (inhibitory activity on cultures of Plasmodium falciparum, IC50: 0.00080 mM; inhibitory activity with recombinant purified protein, IC50: 0.00020 mM) [Chhibber 2006]
Inhibitors (-) in Plasmodium falciparum: (-)-catechin gallate (IC50: 0.3 microM) [Tasdemir 2006]; (-)-epicatechin gallate (IC50: 0.2 microM) [Tasdemir 2006]; (-)-epigallocatechin gallate (IC 50: 0.2 microM) [Tasdemir 2006]; (-)-gallocatechin gallate (IC50: 0.5 microM) [Tasdemir 2006]; 3,7-dihydroxy-flavone (IC50: 10 microM) [Tasdemir 2006]; acetoacetyl-CoA [Tasdemir 2006]; apigenin (IC50: 50 microM) [Tasdemir 2006]; fisetin (IC50: 1 microM) [Tasdemir 2006]; isorhamnetin (IC50: 5 microM) [Tasdemir 2006]; kaempferol (IC50: 20 microM) [Tasdemir 2006]; luteolin (IC50: 2 microM) [Tasdemir 2006]; morin (IC50: 5 microM) [Tasdemir 2006]; myricetin (IC50: 0.4 microM) [Tasdemir 2006]; quercetin (IC50: 1.5 microM) [Tasdemir 2006]; iridoid aglycone (IC50: 40.6 microg/ml, isolated form the extract of Scrophularia lepidota roots) [Tasdemir 2005]; (2E)-3-pyren-1-yl-1-[4-(1H-triaziren-1-yl)phenyl]prop-2-en-1-one (45% residual activity at 0.05 mM) [Nicola 2007]; 1-(4-bromophenyl)-3-(dibenzo[b,d]furan-3-ylamino)propan-1-one (47% residual activity at 0.05 mM) [Nicola 2007]; 2,4-dichloro-N-(2-[[2-oxo-2-(phenylamino)ethyl]sulfanyl]-1,3-benzothiazol-6-yl)benzamide (49% residual activity at 0.05 mM) [Nicola 2007]; 2-[(6-ethoxy-1,3-benzothiazol-2-yl)sulfanyl]-N-(4-methylphenyl)acetamide (25% residual activity at 0.05 mM) [Nicola 2007]; 2-[[4-amino-5-(3,4-dichlorophenyl)-4H-1,2,4-triazol-3-yl]sulfanyl]-N-naphthalen-2-ylacetamide (3% residual activity at 0.05 mM) [Nicola 2007]; 2-[[4-amino-5-(4-chlorophenyl)-4H-1,2,4-triazol-3-yl]sulfanyl]-N-[4-bromo-2-(1-methylethyl)phenyl]acetamide (52% residual activity at 0.05 mM) [Nicola 2007]; 2-[[6-(1,3-dioxo-1,3-dihydro-2H-isoindol-2-yl)-1,3-benzothiazol-2-yl]sulfanyl]-N-(4-fluorophenyl)acetamide (20% residual activity at 0.05 mM) [Nicola 2007]; 3-[(4-methylcyclohexyl)sulfamoyl]-N-(4-methylphenyl)benzamide (49% residual activity at 0.05 mM) [Nicola 2007]; 3-[2-(3-fluoro-4-methoxyphenyl)-2-oxoethoxy]-6H-benzo[c]chromen-6-one (9% residual activity at 0.05 mM) [Nicola 2007]; 3-[2-(4-bromophenyl)-2-oxoethoxy]-7,8,9,10-tetrahydro-6H-benzo[c]chromen-6-one (53% residual activity at 0.05 mM) [Nicola 2007]; 4-bromo-N-(4-chlorophenyl)-3-(phenylsulfamoyl)benzamide (46% residual activity at 0.05 mM) [Nicola 2007]; 4-bromo-N-[2-(3,4-dimethoxyphenyl)-1,3-benzoxazol-5-yl]benzamide (17% residual activity at 0.05 mM) [Nicola 2007]; 4-bromo-N-[4-(trifluoromethyl)phenyl]benzamide (49% residual activity at 0.05 mM) [Nicola 2007]; N'-[(1E)-(5-bromo-2-hydroxyphenyl)methylidene]-4-(piperidin-1-ylsulfonyl)benzohydrazide (49% residual activity at 0.05 mM) [Nicola 2007]
Inhibitors (-) in Plasmodium falciparum: N'-[(1Z)-(5-chloro-2-hydroxyphenyl)methylidene]-4-(piperidin-1-ylsulfonyl)benzohydrazide (24% residual activity at 0.05 mM) [Nicola 2007]; N-(4-bromophenyl)-2-chloro-5-[(4-methylphenyl)sulfamoyl]benzamide (41% residual activity at 0.05 mM) [Nicola 2007]; triclosan (0.2% residual activity at 0.05 mM) [Nicola 2007]; 2-(2,4-dichlorophenoxy)-5-(2-ethylbutyl)phenol [Freundlich 2007]; 2-(2,4-dichlorophenoxy)-5-(2-methylbutyl)phenol [Freundlich 2007, Owono Owono 2015]; 2-(2,4-dichlorophenoxy)-5-(2-methylpropyl)phenol [Freundlich 2007, Owono Owono 2015]; 2-(2,4-dichlorophenoxy)-5-(2-phenylethyl)phenol [Freundlich 2007, Frecer 2009, Owono Owono 2015]; 2-(2,4-dichlorophenoxy)-5-(2H-tetrazol-5-yl)phenol [Freundlich 2007]; 2-(2,4-dichlorophenoxy)-5-(3-phenylpropyl)phenol [Freundlich 2007, Owono Owono 2015]; 2-(2,4-dichlorophenoxy)-5-(pyridin-2-ylmethyl)phenol [Freundlich 2007]; 2-(2,4-dichlorophenoxy)-5-(pyridin-3-ylmethyl)phenol [Freundlich 2007]; 2-(2,4-dichlorophenoxy)-5-ethylphenol [Freundlich 2007, Owono Owono 2015]; 2-(2,4-dichlorophenoxy)-5-methylphenol [Freundlich 2007, Owono Owono 2015]; 2-(2,4-dichlorophenoxy)-5-propylphenol [Freundlich 2007, Owono Owono 2015]; 2-(2,4-dichlorophenoxy)-5-pyridin-3-ylphenol [Freundlich 2007]; 3-chloro-4-(2-hydroxy-4-pyridin-2-ylphenoxy)benzonitrile [Freundlich 2007]; 3-chloro-4-(2-hydroxy-4-pyridin-4-ylphenoxy)benzonitrile [Freundlich 2007]; 3-chloro-4-[(3-hydroxy-2'-methylbiphenyl-4-yl)oxy]benzonitrile [Freundlich 2007]; 3-chloro-4-[2-hydroxy-4-(pyridin-4-ylmethyl)phenoxy]benzonitrile [Freundlich 2007]; 4-(2,4-dichlorophenoxy)-2'-methylbiphenyl-3-ol [Freundlich 2007]; 4-(2,4-dichlorophenoxy)-3'-methylbiphenyl-3-ol [Freundlich 2007]; 4-(2,4-dichlorophenoxy)-3-hydroxybenzamide [Freundlich 2007]; 4-(2,4-dichlorophenoxy)-3-hydroxybenzoic acid [Freundlich 2007]; 4-(2,4-dichlorophenoxy)-3-hydroxybenzonitrile [Freundlich 2007]; 4-(2,4-dichlorophenoxy)-4'-fluorobiphenyl-3-ol [Freundlich 2007]; 4-(2,4-dichlorophenoxy)-4'-methylbiphenyl-3-ol [Freundlich 2007]; 4-(2,4-dichlorophenoxy)biphenyl-3-ol [Freundlich 2007]; 5-(cyclohexylmethyl)-2-(2,4-dichlorophenoxy)phenol [Freundlich 2007, Owono Owono 2015]; 5-benzyl-2-(2,4-dichlorophenoxy)phenol [Freundlich 2007]; 5-butyl-2-(2,4-dichlorophenoxy)phenol [Freundlich 2007, Owono Owono 2015]; isoniazid [Freundlich 2007, Morde 2009]; triclosan (uncompetitive inhibitor) [Freundlich 2007]; (5Z)-3-(3-chlorophenyl)-5-[[5-(3-chlorophenyl)furan-2-yl]methylidene]-2-thioxo-1,3-thiazolidin-4-one [Kumar 2007]
Inhibitors (-) in Plasmodium falciparum: (5Z)-3-(3-chlorophenyl)-5-[[5-(4-chlorophenyl)furan-2-yl]methylidene]-2-thioxo-1,3-thiazolidin-4-one [Kumar 2007]; (5Z)-3-(3-fluorophenyl)-5-(furan-2-ylmethylidene)-2-thioxo-1,3-thiazolidin-4-one [Kumar 2007]; (5Z)-3-(4-fluorophenyl)-5-[(3-hydroxyphenyl)methylidene]-2-thioxo-1,3-thiazolidin-4-one [Kumar 2007]; (5Z)-3-(4-methoxyphenyl)-5-(phenylmethylidene)-2-thioxo-1,3-thiazolidin-4-one [Kumar 2007]; (5Z)-3-(4-methoxyphenyl)-5-[(4-methoxyphenyl)methylidene]-2-thioxo-1,3-thiazolidin-4-one [Kumar 2007]; (5Z)-3-(4-methoxyphenyl)-5-[[4-(1-methylethyl)phenyl]methylidene]-2-thioxo-1,3-thiazolidin-4-one [Kumar 2007]; (5Z)-3-[4-(diethylamino)phenyl]-5-[(4-methoxyphenyl)methylidene]-2-thioxo-1,3-thiazolidin-4-one [Kumar 2007]; (5Z)-5-(anthracen-9-ylmethylidene)-3-(4-methoxyphenyl)-2-thioxo-1,3-thiazolidin-4-one [Kumar 2007]; (5Z)-5-[(2,4-dichlorophenyl)methylidene]-3-(4-hydroxyphenyl)-2-thioxo-1,3-thiazolidin-4-one [Kumar 2007]; (5Z)-5-[(3,4-dihydroxyphenyl)methylidene]-3-phenyl-2-thioxo-1,3-thiazolidin-4-one [Kumar 2007]; (5Z)-5-[(3,5-dichloro-4-hydroxyphenyl)methylidene]-3-ethyl-2-thioxo-1,3-thiazolidin-4-one [Kumar 2007]; (5Z)-5-[(3-hydroxy-5-methoxyphenyl)methylidene]-3-(4-hydroxyphenyl)-2-thioxo-1,3-thiazolidin-4-one [Kumar 2007]; (5Z)-5-[(3-hydroxyphenyl)methylidene]-3-phenyl-2-thioxo-1,3-thiazolidin-4-one [Kumar 2007]; (5Z)-5-[(4-hydroxy-3-methoxyphenyl)methylidene]-3-(4-hydroxyphenyl)-2-thioxo-1,3-thiazolidin-4-one [Kumar 2007]; (5Z)-5-[(4-methoxynaphthalen-1-yl)methylidene]-3-(4-methoxyphenyl)-2-thioxo-1,3-thiazolidin-4-one [Kumar 2007]; (5Z)-5-[[4-(diethylamino)-2-hydroxyphenyl]methylidene]-3-ethyl-2-thioxo-1,3-thiazolidin-4-one [Kumar 2007]; (5Z)-5-[[4-(dimethylamino)phenyl]methylidene]-3-(4-hydroxyphenyl)-2-thioxo-1,3-thiazolidin-4-one [Kumar 2007]; (5Z)-5-[[4-(dimethylamino)phenyl]methylidene]-3-(4-methoxyphenyl)-2-thioxo-1,3-thiazolidin-4-one [Kumar 2007]; (5Z)-5-[[5-(2,3-dichlorophenyl)furan-2-yl]methylidene]-2-thioxo-1,3-thiazolidin-4-one [Kumar 2007]; (5Z)-5-[[5-(2,5-dichlorophenyl)furan-2-yl]methylidene]-2-thioxo-1,3-thiazolidin-4-one [Kumar 2007]; (5Z)-5-[[5-(2-chlorophenyl)furan-2-yl]methylidene]-2-thioxo-1,3-thiazolidin-4-one [Kumar 2007]; (5Z)-5-[[5-(3,4-dichlorophenyl)furan-2-yl]methylidene]-2-thioxo-1,3-thiazolidin-4-one [Kumar 2007]; (5Z)-5-[[5-(3,4-dichlorophenyl)furan-2-yl]methylidene]-3-methyl-2-thioxo-1,3-thiazolidin-4-one [Kumar 2007]; (5Z)-5-[[5-(3,5-dichlorophenyl)furan-2-yl]methylidene]-2-thioxo-1,3-thiazolidin-4-one [Kumar 2007]
Inhibitors (-) in Plasmodium falciparum: (5Z)-5-[[5-(3-chloro-4-methylphenyl)furan-2-yl]methylidene]-2-thioxo-1,3-thiazolidin-4-one [Kumar 2007]; (5Z)-5-[[5-(3-chlorophenyl)furan-2-yl]methylidene]-2-thioxo-1,3-thiazolidin-4-one [Kumar 2007]; (5Z)-5-[[5-(3-chlorophenyl)furan-2-yl]methylidene]-3-methyl-2-thioxo-1,3-thiazolidin-4-one [Kumar 2007]; 2-(5-chlorothiophen-2-yl)-N-[2-(1,2,3,4-tetrahydronaphthalen-1-yl)ethyl]quinoline-4-carboxamide [Kumar 2007]; 2-(dimethylamino)ethyl 3-[(5Z)-5-[(2,4-dichlorophenyl)methylidene]-4-oxo-2-thioxo-1,3-thiazolidin-3-yl]propanoate [Kumar 2007]; 2-(dimethylamino)ethyl 6-[(5Z)-4-oxo-5-(phenylmethylidene)-2-thioxo-1,3-thiazolidin-3-yl]hexanoate [Kumar 2007]; 2-[(3-chlorophenyl)sulfanyl]-N-(1,2,3,4-tetrahydronaphthalen-1-yl)quinoline-4-carboxamide [Kumar 2007]; 3-[5-[(Z)-[4-oxo-2-thioxo-3-[3-(trifluoromethyl)phenyl]-1,3-thiazolidin-5-ylidene]methyl]furan-2-yl]benzoic acid [Kumar 2007]; 4-[(Z)-[3-(4-methoxyphenyl)-4-oxo-2-thioxo-1,3-thiazolidin-5-ylidene]methyl]benzaldehyde [Kumar 2007]; 6-[(5Z)-5-([4-[(4-chlorobenzyl)oxy]-3-methoxyphenyl]methylidene)-4-oxo-2-thioxo-1,3-thiazolidin-3-yl]hexanoic acid [Kumar 2007]; 6-[(5Z)-5-[(3-methoxy-4-propoxyphenyl)methylidene]-4-oxo-2-thioxo-1,3-thiazolidin-3-yl]hexanoic acid [Kumar 2007]; 6-[(5Z)-5-[[3-methoxy-4-(pentyloxy)phenyl]methylidene]-4-oxo-2-thioxo-1,3-thiazolidin-3-yl]hexanoic acid [Kumar 2007]; 6-[(5Z)-5-[[4-(1-methylethyl)phenyl]methylidene]-4-oxo-2-thioxo-1,3-thiazolidin-3-yl]hexanoic acid [Kumar 2007]; 6-[(5Z)-5-[[4-(benzyloxy)-3-methylphenyl]methylidene]-4-oxo-2-thioxo-1,3-thiazolidin-3-yl]hexanoic acid [Kumar 2007]; 6-[(5Z)-5-[[4-(hexyloxy)-3-methoxyphenyl]methylidene]-4-oxo-2-thioxo-1,3-thiazolidin-3-yl]hexanoic acid [Kumar 2007]; methyl 6-[(5Z)-5-[(3-hydroxyphenyl)methylidene]-4-oxo-2-thioxo-1,3-thiazolidin-3-yl]hexanoate [Kumar 2007]; methyl 6-[(5Z)-5-[(4-chlorophenyl)methylidene]-4-oxo-2-thioxo-1,3-thiazolidin-3-yl]hexanoate [Kumar 2007]; methyl 6-[(5Z)-5-[(4-ethylphenyl)methylidene]-4-oxo-2-thioxo-1,3-thiazolidin-3-yl]hexanoate [Kumar 2007]; N-(4-chlorobenzyl)-2-[(4-chlorobenzyl)sulfanyl]quinazolin-4-amine [Kumar 2007]; N-(5-chloro-2-methoxyphenyl)-2-(5-chlorothiophen-2-yl)quinoline-4-carboxamide [Kumar 2007]; 4-acetoxyanthecotulide (moderate inhibition) [Karioti 2008]; 4-hydroxyanthecotulide (moderate inhibition) [Karioti 2008]; anthecotulide (moderate inhibition) [Karioti 2008]; epigallocatechin gallate [Banerjee 2008]; triclosan (triclosan lowers the Ki of epigallocatechin gallate) [Banerjee 2008]
Inhibitors (-) in Plasmodium falciparum: 2-(4-[[(2,3-dihydro-1-benzofuran-6-ylmethyl)amino]methyl]-2-hydroxyphenoxy)-5-methylbenzonitrile (predicted inhibitor, based on in-silico screening) [Frecer 2009]; 2-[2-(dimethylamino)-4-sulfanylphenoxy]-5-[[(2-phenylethyl)amino]methyl]phenol (predicted inhibitor, based on in-silico screening) [Frecer 2009]; 4-[4-[(benzylamino)methyl]-2-hydroxyphenoxy]-3-chlorobenzonitrile (predicted inhibitor, based on in-silico screening) [Frecer 2009]; 5-([[2-(4-chlorophenyl)ethyl]amino]methyl)-2-[2-(dimethylamino)-4-ethylphenoxy]phenol (predicted inhibitor, based on in-silico screening) [Frecer 2009]; 5-([[2-(4-chlorophenyl)ethyl]amino]methyl)-2-[2-ethyl-4-(sulfanylmethyl)phenoxy]phenol (predicted inhibitor, based on in-silico screening) [Frecer 2009]; 5-cyclohexyl-2-[2-(methylamino)-4-propylphenoxy]phenol (predicted inhibitor, based on in-silico screening) [Frecer 2009]; 5-[(benzylamino)methyl]-2-[2-(dimethylamino)-4-ethylphenoxy]phenol (predicted inhibitor, based on in-silico screening) [Frecer 2009]; 5-[[(2,3-dihydro-1-benzofuran-6-ylmethyl)amino]methyl]-2-[2-methyl-4-(methylamino)phenoxy]phenol (predicted inhibitor, based on in-silico screening) [Frecer 2009]; [4-[4-([[2-(4-chlorophenyl)ethyl]amino]methyl)-2-hydroxyphenoxy]-3-(methylamino)phenyl]methanaminium (predicted inhibitor, based on in-silico screening) [Frecer 2009]; 1-[3-chloro-4-(4-chloro-2-hydroxyphenoxy)phenyl]-2-phenylethane-1,2-dione [Morde 2009]; 1-[3-chloro-4-(4-chloro-2-hydroxyphenoxy)phenyl]propane-1,2-dione [Morde 2009]; 2-(2-aminophenoxy)-5-chlorophenol [Morde 2009]; 2-(2-[(benzylamino)methyl]-4-chlorophenoxy)-5-chlorophenol [Morde 2009]; 2-(4-amino-2-chlorophenoxy)-5-chlorophenol [Morde 2009]; 2-[(E)-[(4-phenyl-1,3-thiazol-2-yl)imino]methyl]phenol [Morde 2009]; 2-[(E)-[(5-methyl-4-phenyl-1,3-thiazol-2-yl)imino]methyl]phenol [Morde 2009]; 2-[2-[(benzylamino)methyl]phenoxy]-5-chlorophenol [Morde 2009]; 2-[3-chloro-4-(4-chloro-2-hydroxyphenoxy)phenyl]-2-oxoacetamide [Morde 2009]; 2-[4-(benzylamino)-2-chlorophenoxy]-5-chlorophenol [Morde 2009]; 3-chloro-4-(4-chloro-2-hydroxyphenoxy)-N-hydroxybenzamide [Morde 2009]; 3-chloro-4-(4-chloro-2-hydroxyphenoxy)benzaldehyde [Morde 2009]; 3-chloro-4-(4-chloro-2-hydroxyphenoxy)benzamide [Morde 2009]; 3-chloro-4-(4-chloro-2-hydroxyphenoxy)benzoic acid [Morde 2009]; 3-chloro-4-(4-chloro-2-hydroxyphenoxy)benzonitrile [Morde 2009]; 4-[(E)-[(4-phenyl-1,3-thiazol-2-yl)imino]methyl]phenol [Morde 2009]; 4-[(E)-[(5-methyl-4-phenyl-1,3-thiazol-2-yl)imino]methyl]phenol [Morde 2009]
Inhibitors (-) in Plasmodium falciparum: 5-chloro-2-(2,4-dichlorophenoxy)phenol [Morde 2009, Owono Owono 2015]; 5-chloro-2-(2-chloro-4-hydroxyphenoxy)phenol [Morde 2009]; 5-chloro-2-(2-chloro-4-morpholin-4-ylphenoxy)phenol [Morde 2009]; 5-chloro-2-(2-chloro-4-nitrophenoxy)phenol [Morde 2009]; 5-chloro-2-(2-chloro-4-piperidin-1-ylphenoxy)phenol [Morde 2009]; 5-chloro-2-(2-chloro-4-pyrrolidin-1-ylphenoxy)phenol [Morde 2009]; 5-chloro-2-(2-[[(2-phenylethyl)amino]methyl]phenoxy)phenol [Morde 2009]; 5-chloro-2-(2-[[(4-chlorobenzyl)amino]methyl]phenoxy)phenol [Morde 2009]; 5-chloro-2-(4-chloro-2-[1-[(4-chlorobenzyl)(methyl)amino]-1-methylethyl]phenoxy)phenol [Morde 2009]; 5-chloro-2-(4-chloro-2-[1-[(4-chlorobenzyl)amino]-1-methylethyl]phenoxy)phenol [Morde 2009]; 5-chloro-2-(4-chloro-2-[[(2,3-dihydro-1-benzofuran-5-ylmethyl)amino]methyl]phenoxy)phenol [Morde 2009]; 5-chloro-2-(4-chloro-2-[[(4-chlorobenzyl)(methyl)amino]methyl]phenoxy)phenol [Morde 2009]; 5-chloro-2-[2-chloro-4-(1H-tetrazol-5-yl)phenoxy]phenol [Morde 2009]; 5-chloro-2-[2-chloro-4-(chloromethyl)phenoxy]phenol [Morde 2009]; 5-chloro-2-[2-chloro-4-(dimethylamino)phenoxy]phenol [Morde 2009]; 5-chloro-2-[2-chloro-4-(hydroxymethyl)phenoxy]phenol [Morde 2009]; 5-chloro-2-[2-chloro-4-(methylamino)phenoxy]phenol [Morde 2009]; 5-chloro-2-[2-chloro-4-(morpholin-4-ylcarbonyl)phenoxy]phenol [Morde 2009]; 5-chloro-2-[2-chloro-4-(naphthalen-1-ylsulfonyl)phenoxy]phenol [Morde 2009]; 5-chloro-2-[2-chloro-4-[(trifluoromethyl)sulfonyl]phenoxy]phenol [Morde 2009]; 5-chloro-2-[2-[(naphthalen-1-ylamino)methyl]phenoxy]phenol [Morde 2009]; 5-chloro-2-[2-[(naphthalen-2-ylamino)methyl]phenoxy]phenol [Morde 2009]; 5-chloro-2-[4-chloro-2-[(4-phenylpiperazin-1-yl)methyl]phenoxy]phenol [Morde 2009]; 5-chloro-2-[4-chloro-2-[(dimethylamino)methyl]phenoxy]phenol [Morde 2009]; 5-chloro-2-[4-chloro-2-[(methylamino)methyl]phenoxy]phenol [Morde 2009]; 5-methyl-N-[(1E)-(3-nitrophenyl)methylidene]-4-phenyl-1,3-thiazol-2-amine [Morde 2009]; artesunate [Morde 2009]; Chloroquine [Morde 2009]; diazaborine [Morde 2009]; Ethionamide [Morde 2009]; N-(4-chlorobenzyl)-N-[5-chloro-2-(4-chloro-2-hydroxyphenoxy)benzyl]acetamide [Morde 2009]; N-[(1E)-(2-chlorophenyl)methylidene]-4-phenyl-1,3-thiazol-2-amine [Morde 2009]; N-[(1E)-(2-chlorophenyl)methylidene]-5-methyl-4-phenyl-1,3-thiazol-2-amine [Morde 2009]; N-[(1E)-(3,4-dimethoxyphenyl)methylidene]-4-phenyl-1,3-thiazol-2-amine [Morde 2009]; N-[(1E)-(3,4-dimethoxyphenyl)methylidene]-5-methyl-4-phenyl-1,3-thiazol-2-amine [Morde 2009]
Inhibitors (-) in Plasmodium falciparum: N-[(1E)-(3-nitrophenyl)methylidene]-4-phenyl-1,3-thiazol-2-amine [Morde 2009]; N-[5-chloro-2-(4-chloro-2-hydroxyphenoxy)benzyl]benzamide [Morde 2009]; N-[5-chloro-2-(4-chloro-2-hydroxyphenoxy)benzyl]benzenesulfonamide [Morde 2009]; thienodiazaborine [Morde 2009]; thiolactomycin [Morde 2009]; [3-chloro-4-(4-chloro-2-hydroxyphenoxy)phenyl]acetonitrile [Morde 2009]; 2-(2'-amino-4'-chloro-phenoxy)-5-chloro-phenol (inhibits the parasite growth, uncompetitive inhibition kinetics with crotonoyl-CoA and competitive with NADH) [Kapoor 2009]; 4-chloro-1-(4-chloro-2-methoxyphenoxy)-2-nitrobenzene [Kapoor 2009]; 4-[5-chloro-2-(4-chloro-2-hydroxyphenoxy)phenyl]amino-4-oxobutanoic acid [Kapoor 2009]; 4-[5-chloro-2-(4-chloro-2-methoxyphenoxy)phenyl]amino-4-oxobutanoic acid [Kapoor 2009]; 5-chloro-2-(4'-chloro-2'-nitro-phenoxy)-phenol (inhibits the parasite growth) [Kapoor 2009]; 5-chloro-2-(4-chloro-2-methoxyphenoxy)aniline [Kapoor 2009]; 5-chloro-2-[4-chloro-2-(prop-1-en-2-ylamino)phenoxy]phenol [Kapoor 2009]; 5-[5-chloro-2-(4-chloro-2-hydroxyphenoxy)phenyl]amino-5-oxopentanoic acid [Kapoor 2009]; 5-[5-chloro-2-(4-chloro-2-methoxyphenoxy)phenyl]amino-5-oxopentanoic acid [Kapoor 2009]; 6-[5-chloro-2-(4-chloro-2-hydroxyphenoxy)phenyl]amino-6-oxohexanoic acid [Kapoor 2009]; 6-[5-chloro-2-(4-chloro-2-methoxyphenoxy)phenyl]amino-6-oxohexanoic acid [Kapoor 2009]; structure-based approach for development of 2'-substituted analogues of triclosan as enzyme inhibitors, binding energies and IC50 in culture, overview [Kapoor 2009]; N-[5-chloro-2-(4-chloro-2-methoxyphenoxy)phenyl]acetamide [Kapoor 2009]; (5Z)-3-[3-chloro-4-(2-methylprop-1-en-1-yl)phenyl]-5-[(5,6-dihydroxy-1,6-dihydropyridazin-3-yl)methylidene]-2-thioxo-1,3-thiazolidin-4-one [Neves 2013]; (5Z)-5-[(5,6-dihydroxy-1,6-dihydropyridazin-3-yl)methylidene]-2-thioxo-3-(3,4,5-trimethylcyclohex-1-en-1-yl)-1,3-thiazolidin-4-one [Neves 2013]; (5Z)-5-[(5,6-dihydroxy-1,6-dihydropyridazin-3-yl)methylidene]-3-(7-ethenyl-2,3-dihydro-1H-inden-5-yl)-2-thioxo-1,3-thiazolidin-4-one [Neves 2013]; pentacyano (isoniazid)ferrate-II ([FeII(CN)5(INH)]3+, slow onset inhibitor) [de Medeiros 2011]; 2-(2-amino-4-chlorophenoxy)-5-chlorophenol (IC50 for Plasmodium falciparum in culture 0.0084 mM) [Maity 2010]; 3-hydroxy-4-phenoxybenzaldehyde (IC50 for Plasmodium falciparum in culture 0.077 mM) [Maity 2010]; 4-(2,4-dichlorophenoxy)-3-hydroxybenzaldehyde (IC50 for Plasmodium falciparum in culture 0.021 mM) [Maity 2010]
Inhibitors (-) in Plasmodium falciparum: 3-bromo-N-(4-fluorobenzyl)-1-benzothiophene-2-carboxamide (competitive kinetics with cofactor NADH and uncompetitive kinetics with the substrate crotonyl-CoA) [Banerjee 2011]; 3-bromo-N-[4-(trifluoromethyl)benzyl]-1-benzothiophene-2-carboxamide (competitive kinetics with cofactor NADH and uncompetitive kinetics with the substrate crotonyl-CoA) [Banerjee 2011]; triclosan (competitive with NADH, uncompetitive with NAD+) [Maity 2011]; 3-(4-(4-chloro-2-hydroxyphenoxy)phenyl)-7-hydroxy-2H-chromen-2-one [Belluti 2013]; 3-(4-chloro-2-hydroxyphenoxy)-4-methyl-2H-chromen-2-one [Belluti 2013]; 3-(4-chloro-2-hydroxyphenoxy)-5,7-dihydroxy-2H-chromen-2-one [Belluti 2013]; 3-(4-chloro-2-hydroxyphenoxy)-6-hydroxy-2H-chromen-2-one [Belluti 2013]; 3-(4-chloro-2-hydroxyphenoxy)-7-hydroxy-2H-chromen-2-one [Belluti 2013]; 3-(4-chloro-2-hydroxyphenoxy)-7-hydroxy-4-methyl-2H-chromen-2-one [Belluti 2013]; 6-(4-chloro-2-hydroxyphenoxy)-2H-chromen-2-one [Belluti 2013]; 6-(4-chloro-2-hydroxyphenoxy)-4-ethyl-2H-chromen-2-one [Belluti 2013]; 6-(4-chloro-2-hydroxyphenoxy)-4-methyl-2H-chromen-2-one [Belluti 2013]; 6-(4-chloro-2-hydroxyphenoxy)naphthalen-2-ol [Belluti 2013]; 7-(4-chloro-2-hydroxyphenoxy)-2H-chromen-2-one [Belluti 2013]; 7-(4-chloro-2-hydroxyphenoxy)-4-ethyl-2H-chromen-2-one [Belluti 2013]; 7-(4-chloro-2-hydroxyphenoxy)-4-methyl-2H-chromen-2-one [Belluti 2013]; not inhibited by (-)-epigallocatechin gallate, chloroquine, and podophyllotoxin [Belluti 2013]; triclosan (i.e. 5-chloro-2-(2,4-dichlorophenoxy)phenol) [Belluti 2013]; 2-(2,4-dichlorophenoxy)-5-(3-methylbutyl)phenol [Owono Owono 2015]; 2-(2,4-dichlorophenoxy)-5-(4-phenylbutyl)phenol [Owono Owono 2015]; 2-(2,4-dichlorophenoxy)-5-[(2-methylphenyl)methyl]phenol [Owono Owono 2015]; 2-(2,4-dichlorophenoxy)-5-[(3-methylphenyl)methyl]phenol [Owono Owono 2015]; 2-(2,4-dichlorophenoxy)-5-[(4-fluorophenyl)methyl]phenol [Owono Owono 2015]; 2-(2,4-dichlorophenoxy)-5-[(pyridin-2-yl)methyl]phenol [Owono Owono 2015]; 2-(2,4-dichlorophenoxy)-5-[(pyridin-3-yl)methyl]phenol [Owono Owono 2015]; 2-[2-(dimethylamino)-4-sulfanylphenoxy]-5-{[(2-phenylethyl)amino]methyl}phenol [Owono Owono 2015]; 2-[4-({[(2,3-dihydro-1-benzofuran-6-yl)methyl]amino}methyl)-2-hydroxyphenoxy]-5-methylbenzonitrile [Owono Owono 2015]; 3'-methyl-4-[2-(methylamino)-4-(3-methylbutyl)phenoxy][1,1'-biphenyl]-3-ol [Owono Owono 2015]; 3'-methyl-4-[2-(methylamino)-4-(propan-2-yl)phenoxy][1,1'-biphenyl]-3-ol [Owono Owono 2015]; 3'-methyl-4-{[3-(methylamino)[1,1'-biphenyl]-4-yl]oxy}[1,1'-biphenyl]-3-ol [Owono Owono 2015]
Inhibitors (-) in Plasmodium falciparum: 3-chloro-4-[2-hydroxy-4-[(2-methylphenyl)methyl]phenoxy]benzonitrile [Owono Owono 2015]; 3-chloro-4-[2-hydroxy-4-[(pyridin-4-yl)methyl]phenoxy]benzonitrile [Owono Owono 2015]; 4-[(3-ethyl[1,1'-biphenyl]-4-yl)oxy]-3'-methyl[1,1'-biphenyl]-3-ol [Owono Owono 2015]; 4-[2-(dimethylamino)-4-(3-methylbutyl)phenoxy]-3'-methyl[1,1'-biphenyl]-3-ol [Owono Owono 2015]; 4-[2-(dimethylamino)-4-(propan-2-yl)phenoxy]-3'-methyl[1,1'-biphenyl]-3-ol [Owono Owono 2015]; 4-[2-ethyl-4-(3-methylbutyl)phenoxy]-3'-methyl[1,1'-biphenyl]-3-ol [Owono Owono 2015]; 4-[2-ethyl-4-(propan-2-yl)phenoxy]-3'-methyl[1,1'-biphenyl]-3-ol [Owono Owono 2015]; 4-[4-({[2-(4-chlorophenyl)ethyl]amino}methyl)-2-hydroxyphenoxy]-3-(methylamino)anilinium [Owono Owono 2015]; 4-{4-[(benzylamino)methyl]-2-hydroxyphenoxy}-3-chlorobenzonitrile [Owono Owono 2015]; 4-{[3-(dimethylamino)[1,1'-biphenyl]-4-yl]oxy}-3'-methyl[1,1'-biphenyl]-3-ol [Owono Owono 2015]; 5-(anilinomethyl)-2-[(3-ethyl[1,1'-biphenyl]-4-yl)oxy]phenol [Owono Owono 2015]; 5-(anilinomethyl)-2-[2-(dimethylamino)-4-(3-methylbutyl)phenoxy]phenol [Owono Owono 2015]; 5-(anilinomethyl)-2-[2-(dimethylamino)-4-(propan-2-yl)phenoxy]phenol [Owono Owono 2015]; 5-(anilinomethyl)-2-[2-(methylamino)-4-(3-methylbutyl)phenoxy]phenol [Owono Owono 2015]; 5-(anilinomethyl)-2-[2-(methylamino)-4-(propan-2-yl)phenoxy]phenol [Owono Owono 2015]; 5-(anilinomethyl)-2-[2-ethyl-4-(3-methylbutyl)phenoxy]phenol [Owono Owono 2015]; 5-(anilinomethyl)-2-[2-ethyl-4-(propan-2-yl)phenoxy]phenol [Owono Owono 2015]; 5-(anilinomethyl)-2-{[3-(dimethylamino)[1,1'-biphenyl]-4-yl]oxy}phenol [Owono Owono 2015]; 5-(anilinomethyl)-2-{[3-(methylamino)[1,1'-biphenyl]-4-yl]oxy}phenol [Owono Owono 2015]; 5-(cyclohexylmethyl)-2-[(3-ethyl[1,1'-biphenyl]-4-yl)oxy]phenol [Owono Owono 2015]; 5-(cyclohexylmethyl)-2-[2-(dimethylamino)-4-(3-methylbutyl)phenoxy]phenol [Owono Owono 2015]; 5-(cyclohexylmethyl)-2-[2-(dimethylamino)-4-(propan-2-yl)phenoxy]phenol [Owono Owono 2015]; 5-(cyclohexylmethyl)-2-[2-(methylamino)-4-(3-methylbutyl)phenoxy]phenol [Owono Owono 2015]; 5-(cyclohexylmethyl)-2-[2-(methylamino)-4-(propan-2-yl)phenoxy]phenol [Owono Owono 2015]; 5-(cyclohexylmethyl)-2-[2-ethyl-4-(3-methylbutyl)phenoxy]phenol [Owono Owono 2015]; 5-(cyclohexylmethyl)-2-[2-ethyl-4-(propan-2-yl)phenoxy]phenol [Owono Owono 2015]; 5-(cyclohexylmethyl)-2-{[3-(dimethylamino)[1,1'-biphenyl]-4-yl]oxy}phenol [Owono Owono 2015]; 5-(cyclohexylmethyl)-2-{[3-(methylamino)[1,1'-biphenyl]-4-yl]oxy}phenol [Owono Owono 2015]
Inhibitors (-) in Plasmodium falciparum: 5-({[(2,3-dihydro-1-benzofuran-6-yl)methyl]amino}methyl)-2-[2-methyl-4-(methylamino)phenoxy]phenol [Owono Owono 2015]; 5-({[2-(4-chlorophenyl)ethyl]amino}methyl)-2-[2-(dimethylamino)-4-ethylphenoxy]phenol [Owono Owono 2015]; 5-({[2-(4-chlorophenyl)ethyl]amino}methyl)-2-[2-ethyl-4-(sulfanylmethyl)phenoxy]phenol [Owono Owono 2015]; 5-cyclohexyl-2-(2-hydrazinyl-4-propylphenoxy)phenol [Owono Owono 2015]; 5-[(benzylamino)methyl]-2-[2-(dimethylamino)-4-ethylphenoxy]phenol [Owono Owono 2015]

References:
[Suguna 2001] Suguna, K.; Surolia, A.; Surolia, N. Structural basis for triclosan and NAD binding to enoyl-ACP reductase of Plasmodium falciparum (2001), Biochem. Biophys. Res. Commun., 283, 224-228.
[Kapoor 2001] Kapoor, M.; Jamal Dar, M.; Surolia, A.; Surolia, N. Kinetic determinants of the interaction of enoyl-ACP reductase from Plasmodium falciparum with its substrates and inhibitors (2001), Biochem. Biophys. Res. Commun., 289, 832-837.
[Muench 2003] Muench, S.P.; Rafferty, J.B.; McLeod, R.; Rice, D.W.; Prigge, S.T. Expression, purification and crystallization of the Plasmodium falciparum enoyl reductase (2003), Acta Crystallogr. Sect. D, 59, 1246-1248.
[Kapoor 2004a] Kapoor, M.; Mukhi, P.L.; Surolia, N.; Suguna, K.; Surolia, A. Kinetic and structural analysis of the increased affinity of enoyl-ACP (acyl-carrier protein) reductase for triclosan in the presence of NAD+ (2004), Biochem. J., 381, 725-733.
[Kapoor 2004b] Kapoor, M.; Gopalakrishnapai, J.; Surolia, N.; Surolia, A. Mutational analysis of the triclosan-binding region of enoyl-ACP (acyl-carrier protein) reductase from Plasmodium falciparum (2004), Biochem. J., 381, 735-741.
[Kirmizibekmez 2004] Kirmizibekmez, H.; Calis, I.; Perozzo, R.; Brun, R.; Donmez, A.A.; Linden, A.; Ruedi, P.; Tasdemir, D. Inhibiting activities of the secondary metabolites of Phlomis brunneogaleata against parasitic protozoa and plasmodial enoyl-ACP reductase, a crucial enzyme in fatty acid biosynthesis (2004), Planta Med., 70, 711-717.
[Chhibber 2006] Chhibber, M.; Kumar, G.; Parasuraman, P.; Ramya, T.N.; Surolia, N.; Surolia, A. Novel diphenyl ethers: design, docking studies, synthesis and inhibition of enoyl ACP reductase of Escherichia coli and Escherichia coli (2006), Bioorg. Med. Chem., 14, 8086-8098.
[Tasdemir 2006] Tasdemir, D.; Lack, G.; Brun, R.; Rueedi, P.; Scapozza, L.; Perozzo, R. Inhibition of Plasmodium falciparum fatty acid biosynthesis: evaluation of FabG, FabZ, and FabI as drug targets for flavonoids (2006), J. Med. Chem., 49, 3345-3353.
[Tasdemir 2005] Tasdemir, D.; Guener, N.D.; Perozzo, R.; Brun, R.; Doenmez, A.A.; Calis, I.; Rueedi, P. Anti-protozoal and plasmodial FabI enzyme inhibiting metabolites of Scrophularia lepidota roots (2005), Phytochemistry, 66, 355-362.
[Nicola 2007] Nicola, G.; Smith, C.A.; Lucumi, E.; Kuo, M.R.; Karagyozov, L.; Fidock, D.A.; Sacchettini, J.C.; Abagyan, R. Discovery of novel inhibitors targeting enoyl-acyl carrier protein reductase in Plasmodium falciparum by structure-based virtual screening (2007), Biochem. Biophys. Res. Commun., 358, 686-691.
[Freundlich 2007] Freundlich, J.S.; Wang, F.; Tsai, H.C.; Kuo, M.; Shieh, H.M.; Anderson, J.W.; Nkrumah, L.J.; Valderramos, J.C.; Yu, M.; Kumar, T.R.; Valderramos, S.G.; Jacobs, W.R.; Schiehser, G.A.; Jacobus, D.P.; Fidock, D.A.; Sacchettini, J.C. X-ray structural analysis of Plasmodium falciparum enoyl acyl carrier protein reductase as a pathway toward the optimization of triclosan antimalarial efficacy (2007), J. Biol. Chem., 282, 25436-25444.
[Kumar 2007] Kumar, G.; Parasuraman, P.; Sharma, S.K.; Banerjee, T.; Karmodiya, K.; Surolia, N.; Surolia, A. Discovery of a rhodanine class of compounds as inhibitors of Plasmodium falciparum enoyl-acyl carrier protein reductase (2007), J. Med. Chem., 50, 2665-2675.
[Karioti 2008] Karioti, A.; Skaltsa, H.; Zhang, X.; Tonge, P.J.; Perozzo, R.; Kaiser, M.; Franzblau, S.G.; Tasdemir, D. Inhibiting enoyl-ACP reductase (FabI) across pathogenic microorganisms by linear sesquiterpene lactones from Anthemis auriculata (2008), Phytomedicine, 15, 1125-1129.
[Banerjee 2008] Banerjee, T.; Sharma, S.K.; Surolia, N.; Surolia, A. Epigallocatechin gallate is a slow-tight binding inhibitor of enoyl-ACP reductase from Plasmodium falciparum (2008), Biochem. Biophys. Res. Commun., 377, 1238-1242.
[Frecer 2009] Frecer, V.; Megnassan, E.; Miertus, S. Design and in silico screening of combinatorial library of antimalarial analogs of triclosan inhibiting Plasmodium falciparum enoyl-acyl carrier protein reductase (2009), Eur. J. Med. Chem., 44, 3009-3019.
[Morde 2009] Morde, V.A.; Shaikh, M.S.; Pissurlenkar, R.R.; Coutinho, E.C. Molecular modeling studies, synthesis, and biological evaluation of Plasmodium falciparum enoyl-acyl carrier protein reductase (PfENR) inhibitors (2009), Mol. Divers., 13, 501-517.
[Kapoor 2009] Kapoor, N.; Banerjee, T.; Babu, P.; Maity, K.; Surolia, N.; Surolia, A. Design, development, synthesis, and docking analysis of 2-substituted triclosan analogs as inhibitors for Plasmodium falciparum enoyl-ACP reductase (2009), IUBMB Life, 61, 1083-1091.
[Neves 2013] Neves, B.J.; Bueno, R.V.; Braga, R.C.; Andrade, C.H. Discovery of new potential hits of Plasmodium falciparum enoyl-ACP reductase through ligand- and structure-based drug design approaches (2013), Bioorg. Med. Chem. Lett., 23, 2436-2441.
[de Medeiros 2011] de Medeiros, P.S.; Ducati, R.G.; Basso, L.A.; Santos, D.S.; da Silva, L.H. Enzyme mechanism and slow-onset inhibition of Plasmodium falciparum enoyl-acyl carrier protein reductase by an inorganic complex (2011), Enzyme Res., 2011, 642758.
[Maity 2010] Maity, K.; Bhargav, S.P.; Sankaran, B.; Surolia, N.; Surolia, A.; Suguna, K. X-ray crystallographic analysis of the complexes of enoyl acyl carrier protein reductase of Plasmodium falciparum with triclosan variants to elucidate the importance of different functional groups in enzyme inhibition (2010), IUBMB Life, 62, 467-476.
[Banerjee 2011] Banerjee, T.; Sharma, S.K.; Kapoor, N.; Dwivedi, V.; Surolia, N.; Surolia, A. Benzothiophene carboxamide derivatives as inhibitors of Plasmodium falciparum enoyl-ACP reductase (2011), IUBMB Life, 63, 1101-1110.
[Maity 2011] Maity, K.; Banerjee, T.; Prabakaran, N.; Surolia, N.; Surolia, A.; Suguna, K. Effect of substrate binding loop mutations on the structure, kinetics, and inhibition of enoyl acyl carrier protein reductase from Plasmodium falciparum (2011), IUBMB Life, 63, 30-41.
[Lindert 2012] Lindert, S.; McCammon, J.A. Dynamics of Plasmodium falciparum enoyl-ACP reductase and implications on drug discovery (2012), Protein Sci., 21, 1734-1745.
[Ghattas 2016] Ghattas, M.A.; Mansour, R.A.; Atatreh, N.; Bryce, R.A. Analysis of enoyl-acyl carrier protein reductase structure and interactions yields an efficient virtual screening approach and suggests a potential allosteric site (2016), Chem. Biol. Drug Des., 87, 131-142.
[Belluti 2013] Belluti, F.; Perozzo, R.; Lauciello, L.; Colizzi, F.; Kostrewa, D.; Bisi, A.; Gobbi, S.; Rampa, A.; Bolognesi, M.L.; Recanatini, M.; Brun, R.; Scapozza, L.; Cavalli, A. Design, synthesis, and biological and crystallographic evaluation of novel inhibitors of Plasmodium falciparum enoyl-ACP-reductase (PfFabI) (2013), J. Med. Chem., 56, 7516-7526.
[Owono Owono 2015] Owono Owono, L.C.; Ntie-Kang, F.; Keita, M.; Megnassan, E.; Frecer, V.; Miertus, S. Virtually designed triclosan-based inhibitors of enoyl-acyl carrier protein reductase of Mycobacterium tuberculosis and of Plasmodium falciparum (2015), Mol. Inform., 34, 292-307.